Pathway figure: Therapeutic potential of WKYMVm in diseases
Paper: Therapeutic potential of WKYMVm in diseases. Huan Ma, et al. Front Pharmacol. 2022;13:986963. PMC9479759, F5
Text mining of the figure suggests these Homo sapiens genes: IRS1, IL1B, CD9, STAT3

Caption: WKYMVm with insulin resistance, osteolytic diseases and neurodegenerative diseases. WKYMVm ameliorates insulin resistance by sensitizing the insulin pathway in metabolic tissues (skeletal muscle and liver), and modulating the expression of inflammatory cytokines in white adipose tissue. WKYMVm alleviates osteolysis by inhibiting the formation of osteoclasts, directly through NF-κB and STAT3 signaling pathway and indirectly through CD9/gp130/STAT3 pathway. WKYMVm promotes the proliferation, expansion, chemotactic migration and viability of NSCs to alleviate neurodegenerative diseases. p-Akt, Akt phosphorylation; p-PKC-θ, protein kinase C-θ phosphorylation; p-IRS1, insulin receptor substrate 1 phosphorylation; IL, interleukin; TNF-α, tumor necrosis factor alpha; CCL2, C-C motif chemokine ligand 2; gp130, glycoprotein 130; p-STAT3, signal transducer and activator of transcription 3 phosphorylation; p-NF-κB, nuclear factor-kappa B phosphorylation; NSC, neural stem cell. ↑, increase; ↓, decrease.
